Trehalose monomycolate
KEGG compound C22876
Also called: TMM

## Properties
  Formula: C22H38O13R(R1)

## Reactions
  Trehalose monomycolate + NADP+ <=> Trehalose mycolic-beta-ketoester + NADPH + H+ (R13276)
  2 Trehalose monomycolate <=> alpha,alpha-Trehalose + Trehalose dimycolate (R13277, EC 2.3.1.122)
  Trehalose monomycolate + AGP <=> alpha,alpha-Trehalose + mAGP (R13278, EC 2.3.1.-)
  Trehalose dimycolate + H2O <=> Mycolic acid + Trehalose monomycolate (R13279)
  Trehalose monomycolate + D-Glucose <=> alpha,alpha-Trehalose + Glucose monomycolate (R13280, EC 2.3.1.-)

## Pathways
  Mycolic acid biosynthesis (map00074)
  Arabinogalactan biosynthesis - Mycobacterium (map00572)
  Metabolic pathways (map01100)
  Biosynthesis of secondary metabolites (map01110)

## Modules
  Mycolic acid biosynthesis, meromycolic acid + alpha-carboxyacyl-CoA + trehalose => TMM => TDM/mAGP/GMM (M00887)

## Comment
  Generic compound in reaction hierarchy
  R = alpha-branch chain
  R1 = meromycolic chain
  Mycobacterial TMM

## Cross-references
  PubChem: 497620228
